Kinetic measurements of one enzymatic reaction
Homo sapiens: P-type Mn2+ transporter (EC 7.2.2.22), ATP2C2 (O75185). Source: An N-terminal Ca2+-binding motif regulates the secretory pathway Ca2+/Mn2+-transport ATPase SPCA1 (PMID 30923126).
  - forward direction; rate law Hill Cooperativity; recombinant; Vmax 0.77 ± 0.01 s^-1, S_half(Mn2+) 6e-08 ± 1e-08 M, concentration(unknown compound) 0.006 mg/ml, Hill coefficient(Mn2+) 1.41 ± 0.23, concentration(ATP) 0.005 M
Homo sapiens: P-type Mn2+ transporter (EC 7.2.2.22), ATP2C1 (P98194). Source: An N-terminal Ca2+-binding motif regulates the secretory pathway Ca2+/Mn2+-transport ATPase SPCA1 (PMID 30923126).
  - forward direction; rate law Hill Cooperativity; recombinant; concentration(unknown compound) 0.006 mg/ml, concentration(ATP) 0.005 M, S_half(Mn2+) 7e-08 ± 1e-08 M, Hill coefficient(Mn2+) 1.53 ± 0.13, Vmax 2.43 ± 0.44 s^-1

Reaction: ATP + H2O + Mn2+ <-> ADP + Phosphate + Mn2+ (SABIO-RK)